Regulated entity: RNF17
Type: protein
Organism: Homo sapiens
Identifier: Q9BXT8
Protein name: RING finger protein 17

Curated causal relations that act on it:
Ub:E2 (complex: E2 conjugating enzyme, Ubiquitin) up-regulates the activity of RNF17 by ubiquitination.
  Evidence (PMID 34199813; Homo sapiens): The ubiquitination process is mediated sequentially by three classes of enzymes consisting of a Ub-activating enzyme E1, a Ub-conjugating enzyme E2, and a Ub ligase E3. Ub is first activated by E1 in an adenosine 5′-triphosphate (ATP)-dependent manner t